Equation: trans-zeatin + UDP-alpha-D-glucose = O-beta-D-glucosyl-trans-zeatin + UDP + H(+)
Left side:
- trans-zeatin: CHEBI:16522; formula C10H13N5O, charge 0; SMILES C/C(=C\CNc1ncnc2[nH]cnc12)CO
- UDP-alpha-D-glucose [UDP-α-D-glucose(2−)]: CHEBI:58885; formula C15H22N2O17P2, charge -2; SMILES O=c1ccn([C@@H]2O[C@H](COP(=O)([O-])OP(=O)([O-])O[C@H]3O[C@H](CO)[C@@H](O)[C@H](O)[C@H]3O)[C@@H](O)[C@H]2O)c(=O)[nH]1
Right side:
- O-beta-D-glucosyl-trans-zeatin [O-β-D-glucosyl-trans-zeatin]: CHEBI:38266; formula C16H23N5O6, charge 0; SMILES C/C(=C\CNc1ncnc2[nH]cnc12)CO[C@@H]1O[C@H](CO)[C@@H](O)[C@H](O)[C@H]1O
- UDP [UDP(3−)]: CHEBI:58223; formula C9H11N2O12P2, charge -3; SMILES O=c1ccn([C@@H]2O[C@H](COP(=O)([O-])OP(=O)([O-])[O-])[C@@H](O)[C@H]2O)c(=O)[nH]1
- H(+) [hydron]: CHEBI:15378; formula H, charge 1; SMILES [H+]
Reaction SMILES (left to right): C/C(=C\CNC1=C2N=CNC2=NC=N1)CO.O=C1C=CN([C@@H]2O[C@H](COP(=O)([O-])OP(=O)([O-])O[C@H]3O[C@H](CO)[C@@H](O)[C@H](O)[C@H]3O)[C@@H](O)[C@H]2O)C(=O)N1>>C/C(=C\CNC1=C2N=CNC2=NC=N1)CO[C@@H]1O[C@H](CO)[C@@H](O)[C@H](O)[C@H]1O.O=C1C=CN([C@@H]2O[C@H](COP(=O)([O-])OP(=O)([O-])[O-])[C@@H](O)[C@H]2O)C(=O)N1.[H+]
Status: approved, chemically balanced.

Enzymes curated in Swiss-Prot (1 proteins, 1 organisms):
- Phaseolus lunatus (Lima bean) (Phaseolus limensis): ZOG1 (Q9ZSK5; physiological direction left-to-right; experimental; PMID:9874810)

Literature: PMID:15342621, PMID:16666929

Enzyme classification: EC 2.4.1.203, trans-zeatin O-beta-D-glucosyltransferase
Gene Ontology function: GO:0050403 trans-zeatin O-beta-D-glucosyltransferase activity
Cross-references: MetaCyc RXN-4723; KEGG R02118
Comment: Reference: Substrate specificity and domain analyses of zeatin O-glycosyltransferases Martin, R.C.; Cloud, K.A.; Mok, M.C.; Mok, D.W.S.; Plant Growth Regul. 32, 289-293 (2000).
Rhea entry RHEA:23224.
